A KEGG ortholog group

## Functional classification
* KEGG Orthology (KO) > Brite Hierarchies > Protein families: metabolism > Protein phosphatases and associated proteins
* Protein phosphatases and associated proteins > Protein serine/threonine phosphatases > Phosphoprotein phosphatases (PPPs) > Calcineurin (PPP3/ PP2B) > Regulatory subunits

The ortholog described above: calcineurin B homologous protein 3
KEGG ortholog K17612
Symbol: TESC, CHP3

## Genes in model organisms
* Homo sapiens (human): TESC
* Mus musculus (house mouse): Tesc, Tescl
* Rattus norvegicus (rat): Tesc, Tescl
* Danio rerio (zebrafish): tescb, tesca

## Cross-references
* COG: COG5126
* GO: 0019212 0004860

## References
* Gutierrez-Ford C et al. Characterization of tescalcin, a novel EF-hand protein with a single Ca2+-binding site: metal-binding properties, localization in tissues and cells, and effect on calcineurin. Biochemistry 42:14553-65 (2003) doi:10.1021/bi034870f
